Coenzyme A biosynthesis in Methylobacillus flagellatus (strain ATCC 51484 / DSM 6875 / VKM B-1610 / KT)

Class: Cofactor biosynthesis

Sub-pathway: CoA from (R)-pantothenate
Step 1 of 5: Type III pantothenate kinase, gene coaX (Mfla_2080), UniProt Q1GZJ0, EC 2.7.1.33
  (R)-pantothenate + ATP = (R)-4'-phosphopantothenate + ADP + H(+) [RHEA:16373]
  Cofactors: NH4(+), K(+)
  Location: Cytoplasm
  Function: Catalyzes the phosphorylation of pantothenate (Pan), the first step in CoA biosynthesis.
  Evidence for the pathway: by sequence model
Step 4 of 5: Phosphopantetheine adenylyltransferase, gene coaD (Mfla_0737), UniProt Q1H3D2, EC 2.7.7.3
  (R)-4'-phosphopantetheine + ATP + H(+) = 3'-dephospho-CoA + diphosphate [RHEA:19801]
  Cofactors: Mg(2+)
  Location: Cytoplasm
  Function: Reversibly transfers an adenylyl group from ATP to 4'-phosphopantetheine, yielding dephospho-CoA (dPCoA) and pyrophosphate.
  Evidence for the pathway: by sequence model
